1,2-dihydrovomilenine 19,20-reductase
KEGG ortholog K27778
Symbol: DHVR, RR4
EC: 1.3.1.73

Reactions catalysed
  17-O-Acetylnorajmaline + NADP+ <=> 1,2-Dihydrovomilenine + NADPH + H+ (R05879)

Pathways
  Indole alkaloid biosynthesis (map00901)
  Metabolic pathways (map01100)
  Biosynthesis of secondary metabolites (map01110)

Modules
  Ajmaline biosynthesis, geissoschizine => ajmaline (M00979)

Functional classification
  Enzymes > 1. Oxidoreductases > 1.3  Acting on the CH-CH group of donors > 1.3.1  With NAD+ or NADP+ as acceptor > 1.3.1.73  1,2-dihydrovomilenine 19,20-reductase

Cross-references
  GO: 0050615

References
  Guo J et al. De novo biosynthesis of antiarrhythmic alkaloid ajmaline. Nat Commun 15:457 (2024) doi:10.1038/s41467-024-44797-z
